Tabersonine <=> Minovincinine
KEGG reaction R05869

Equation:
Tabersonine <=> Minovincinine

Compounds:
  Tabersonine (C09244, C21H24N2O2)
  Minovincinine (C11783, C21H26N2O3)

Substrate-product pairs:
  Tabersonine / Minovincinine (RC02028)

Pathways:
  Indole alkaloid biosynthesis (map00901)
  Biosynthesis of secondary metabolites (map01110)

Comment:
  unclear reaction, 19-Hydroxylase
